P3h1 (MGI:MGI:1888921)
Organism: Mus musculus
Type: Gene Ontology causal activity model

Annotated activities:
- P3h1 acts causally upstream of or within collagen metabolic process [PMID 15044469]
- P3h1 acts causally upstream of or within regulation of ossification [PMID 20363744]
- P3h1 acts causally upstream of or within collagen fibril organization (occurs in tendon) [PMID 20363744]
- P3h1 acts causally upstream of or within negative regulation of cell growth [PMID 10951563]
- P3h1 acts causally upstream of or within collagen fibril organization (occurs in skin) [PMID 20363744]
- P3h1 has procollagen-proline 3-dioxygenase activity [PMID 15044469]
Other statements:
- P3h1 (located in basement membrane) [GO_REF:0000008]
- P3h1 (located in cytoplasm) [PMID 10951563]
- P3h1 (located in endoplasmic reticulum) [PMID 15044469]
- P3h1 (located in nucleus) [PMID 10951563]
- P3h1 (located in plasma membrane) [PMID 10951563]